Left side:
- (9Z)-octadecenoyl-CoA [oleoyl-CoA(4−)]: CHEBI:57387; formula C39H64N7O17P3S, charge -4; SMILES CCCCCCCC/C=C\CCCCCCCC(=O)SCCNC(=O)CCNC(=O)[C@H](O)C(C)(C)COP(=O)([O-])OP(=O)([O-])OC[C@H]1O[C@@H](n2cnc3c(N)ncnc32)[C@H](O)[C@@H]1OP(=O)([O-])[O-]
- 2 x NADPH [NADPH(4−)]: CHEBI:57783; formula C21H26N7O17P3, charge -4; SMILES NC(=O)C1=CN([C@@H]2O[C@H](COP(=O)([O-])OP(=O)([O-])OC[C@H]3O[C@@H](n4cnc5c(N)ncnc54)[C@H](OP(=O)([O-])[O-])[C@@H]3O)[C@@H](O)[C@H]2O)C=CC1
- 2 x H(+) [hydron]: CHEBI:15378; formula H, charge 1; SMILES [H+]
Right side:
- (9Z)-octadecen-1-ol: CHEBI:73504; formula C18H36O, charge 0; SMILES CCCCCCCC/C=C\CCCCCCCCO
- CoA [coenzyme A(4−)]: CHEBI:57287; formula C21H32N7O16P3S, charge -4; SMILES CC(C)(COP(=O)([O-])OP(=O)([O-])OC[C@H]1O[C@@H](n2cnc3c(N)ncnc32)[C@H](O)[C@@H]1OP(=O)([O-])[O-])[C@@H](O)C(=O)NCCC(=O)NCCS
- 2 x NADP(+) [NADP(3−)]: CHEBI:58349; formula C21H25N7O17P3, charge -3; SMILES NC(=O)c1ccc[n+]([C@@H]2O[C@H](COP(=O)([O-])OP(=O)([O-])OC[C@H]3O[C@@H](n4cnc5c(N)ncnc54)[C@H](OP(=O)([O-])[O-])[C@@H]3O)[C@@H](O)[C@H]2O)c1
Reaction SMILES (left to right): CCCCCCCC/C=C\CCCCCCCC(=O)SCCNC(=O)CCNC(=O)[C@H](O)C(C)(C)COP(=O)([O-])OP(=O)([O-])OC[C@H]1O[C@@H](N2C=NC3=C2N=CN=C3N)[C@H](O)[C@@H]1OP(=O)([O-])[O-].NC(=O)C1=CN([C@@H]2O[C@H](COP(=O)([O-])OP(=O)([O-])OC[C@H]3O[C@@H](N4C=NC5=C4N=CN=C5N)[C@H](OP(=O)([O-])[O-])[C@@H]3O)[C@@H](O)[C@H]2O)C=CC1.NC(=O)C1=CN([C@@H]2O[C@H](COP(=O)([O-])OP(=O)([O-])OC[C@H]3O[C@@H](N4C=NC5=C4N=CN=C5N)[C@H](OP(=O)([O-])[O-])[C@@H]3O)[C@@H](O)[C@H]2O)C=CC1.[H+].[H+]>>CCCCCCCC/C=C\CCCCCCCCO.NC(=O)C1=CC=C[N+]([C@@H]2O[C@H](COP(=O)([O-])OP(=O)([O-])OC[C@H]3O[C@@H](N4C=NC5=C4N=CN=C5N)[C@H](OP(=O)([O-])[O-])[C@@H]3O)[C@@H](O)[C@H]2O)=C1.NC(=O)C1=CC=C[N+]([C@@H]2O[C@H](COP(=O)([O-])OP(=O)([O-])OC[C@H]3O[C@@H](N4C=NC5=C4N=CN=C5N)[C@H](OP(=O)([O-])[O-])[C@@H]3O)[C@@H](O)[C@H]2O)=C1.CC(C)(COP(=O)([O-])OP(=O)([O-])OC[C@H]1O[C@@H](N2C=NC3=C2N=CN=C3N)[C@H](O)[C@@H]1OP(=O)([O-])[O-])[C@@H](O)C(=O)NCCC(=O)NCCS
Status: approved, chemically balanced.

Enzymes curated in Swiss-Prot (6 proteins, 6 organisms):
- Mus musculus (Mouse): Far1, Fatty acyl-CoA reductase 1 (Q922J9; physiological direction left-to-right; experimental; PMID:15220348)
- Gallus gallus (Chicken): FAR1, Fatty acyl-CoA reductase 1 (Q5ZM72; physiological direction left-to-right; by similarity)
- Homo sapiens (Human): FAR1, Fatty acyl-CoA reductase 1 (Q8WVX9; physiological direction left-to-right; by similarity)
- Pongo abelii (Sumatran orangutan) (Pongo pygmaeus abelii): FAR1, Fatty acyl-CoA reductase 1 (Q5R834; physiological direction left-to-right; by similarity)
- Rattus norvegicus (Rat): Far1, Fatty acyl-CoA reductase 1 (Q66H50; physiological direction left-to-right; by similarity)
- Xenopus laevis (African clawed frog): far1, Fatty acyl-CoA reductase 1 (Q7ZXF5; physiological direction left-to-right; by similarity)

Literature: PMID:15220348

These participants make up RHEA:36323: (9Z)-octadecenoyl-CoA + 2 NADPH + 2 H(+) = (9Z)-octadecen-1-ol + 2 NADP(+) + CoA
Specific form of: a fatty acyl-CoA + 2 NADPH + 2 H(+) = a long-chain primary fatty alcohol + 2 NADP(+) + CoA (RHEA:36303)
